Ortholog: sn-glycerol 3-phosphate transport system permease protein
KEGG ortholog K05815
Symbol: ugpE

[Pathways]
ABC transporters (map02010)

[Functional classification]
KEGG Orthology (KO) > Brite Hierarchies > Protein families: signaling and cellular processes > Transporters
Transporters > ABC transporters, prokaryotic type > Saccharide, polyol, and lipid transporters > Putative sn-Glycerol 3-phosphate transporter

[Genes in model organisms]
Escherichia coli K-12 MG1655: ugpE
Mycobacterium tuberculosis H37Rv: ugpE

[Cross-references]
COG: COG0395
TC: 3.A.1.1.3

[References]
Overduin P et al. Nucleotide sequence of the ugp genes of Escherichia coli K-12: homology to the maltose system. Mol Microbiol 2:767-75 (1988) PMID:3062310
Hekstra D and Tommassen J. Functional exchangeability of the ABC proteins of the periplasmic binding protein-dependent transport systems Ugp and Mal of Escherichia coli. J Bacteriol 175:6546-52 (1993) PMID:8407831
